Pathway figure: Classical IL-6/STAT3 signaling pathway in cancer cells
Paper: Role of STAT3 signaling pathway in breast cancer. Jia-hui Ma, et al. Cell Commun Signal. 2020;18:33. PMC7048131, F1
Text mining of the figure suggests these Homo sapiens genes: EGF, EGFR, STAT3

Caption: The classical IL-6/STAT3 signaling pathway in cancer cells. IL-6 binds to the membrane-bound IL-6 receptor α (IL-6R) and IL-6 receptor β (also known as gp130). The IL-6/IL-6R/gp130 complex activate the phosphorylation of JAKs, followed by STAT3 phosphorylation and activation. Growth factors, such as FGF, IGF and EGF, can also phosphorylate STAT3 by binding to their cognate membrane receptors. Then, phosphorylated STAT3 forms a homodimer and translocates into the nucleus to bind to the promotor region of target genes and activates target gene transcription
